CDC42SE1: innate immunity interactions
Curated in InnateDB. Organism: Homo sapiens.

CDC42SE1 interacts with ELAVL1 (physical association; CDC42SE1 rna). anti bait coimmunoprecipitation, epithelial cell, cervical cancer cell line, PMID 19322201